Organism: Homo sapiens

Ligands in cell-cell communication lists:
IL25 (Interleukin-25): listed by Qiao 2014

Receptor: MED30
Protein name: Mediator of RNA polymerase II transcription subunit 30